Curated lipid reactions of one Arabidopsis thaliana enzyme (SwissLipids):

1. (9Z)-octadecenoyl-CoA + 1-(9Z-octadecenoyl)-sn-glycero-3-phosphocholine => CoA + 1,2-di-(9Z-octadecenoyl)-sn-glycero-3-phosphocholine (RHEA:37388)
2. 1-(9Z-octadecenoyl)-sn-glycero-3-phosphocholine + (9Z,12Z)-octadecadienoyl-CoA => 1-(9Z-octadecenoyl)-2-(9Z,12Z-octadecadienoyl)-sn-glycero-3-phosphocholine + CoA (RHEA:37392)
3. 1 1-(9Z-octadecenoyl)-sn-glycero-3-phosphocholine + 1 (9Z,12Z,15Z)-octadecatrienoyl-CoA => 1 1-(9Z-octadecenoyl)-2-(9Z,12Z,15Z-octadecatrienoyl)-sn-glycero-3-phosphocholine + 1 CoA (RHEA:56409)

Together, these records describe LPLAT1 (Lysophospholipid acyltransferase 1, F4IDU4), Arabidopsis thaliana.